Pathway figure: AT1 receptor signaling pathways in the cardiovascular system
Paper: AT1 receptor signaling pathways in the cardiovascular system. Tatsuo Kawai, et al. Pharmacol Res. ;125(Pt A):4-13. PMC5607088, F1
Text mining of the figure suggests these Homo sapiens genes: ADAM17, EGF, HBEGF, EGFR, RAF1, MTOR, EIF4E

Caption: AngII-activated AT1 receptor initiates classical second messenger-mediated signals such as Ca2+, elevation and PKC activation as well as PTK activation and ROS production via heterotrimeric G proteins, which then activate ADAM17 via phosphorylation. Activated ADAM17 causes shedding of EGFR ligands such as pro-HB-EGF, and activates EGFR. EGFR transactivation by AT1 receptor facilitates cellular hypertrophy, proliferation and migration via the Ras/Raf/MEK/ERK pathway and PI3K/Akt-PKB/mTOR pathway. EGFR: epidermal growth factor receptor; ADAM17: A Disintegrin And Metalloproteinase 17; MEK: MAPK/ERK kinase; mTOR: mamalian target of rapamycin; eIF4E: eukaryotic translation initiation factor 4E.
